L-arginine degradation via ADI pathway in Listeria welshimeri serovar 6b (strain ATCC 35897 / DSM 20650 / CCUG 15529 / CIP 8149 / NCTC 11857 / SLCC 5334 / V8)

Class: Amino-acid degradation

Sub-pathway: carbamoyl phosphate from L-arginine
Step 1 of 2: Arginine deiminase, gene arcA (lwe0034), UniProt A0AEM0, EC 3.5.3.6
  L-arginine + H2O = L-citrulline + NH4(+) [RHEA:19597]
  Location: Cytoplasm
  Evidence for the pathway: by sequence model
